Pathway figure: Chloroquine (CQ) and hydroxychloroquine (HCQ) suppress DNA sensing by the cGAS-STING pathway and Toll-like receptor (TLR) signalling
Paper: A review on possible modes of action of chloroquine/hydroxychloroquine: repurposing against SAR-CoV-2 (COVID-19) pandemic. Satyajit Tripathy, et al. Int J Antimicrob Agents. 2020 Aug;56(2):106028-106028. PMC7243790, Fig. 3
Possible Homo sapiens genes, matched automatically to the figure's text: TLR9, AIM2, IRF3, IRF7, IL1B, TNF, IL6
